arsenic acid
Mus musculus, Comparative Toxicogenomics Database, MeSH C025657

Arsenic acid results in increased expression of mRNA:
- Col3a1, Cxcl1, Il6, Timp1, Timp2, Tnf (PMID 18296743)
- Gpx1, Gpx4, Txnrd1 (PMID 19429247)
- Bcl2, Trp53 (PMID 8946558)
- Hsd11b2, Nr3c1 (PMID 26855884)

Arsenic acid results in decreased expression of mRNA:
- Gpx2, Selenof, Selenoh, Selenoi, Selenok, Selenom, Selenos (PMID 19429247)

Arsenic acid affects the localization of protein:
- Foxo1, Foxo3 (PMID 26763397)
- Nfe2l2 (PMID 19429247)

Arsenic acid results in increased expression of protein:
- Gpx1, Gpx4, Txnrd1 (PMID 19429247)

Arsenic acid results in increased activity of protein:
- Glb1 (PMID 26763397)
- Txnrd1 (PMID 19429247)

Arsenic acid results in decreased phosphorylation of protein:
- Akt1 (PMID 26763397)

Arsenic acid affects the methylation of gene:
- Hsd11b1 (PMID 26855884)

Arsenic acid results in decreased methylation of gene:
- Nr3c1 (PMID 26855884)

Arsenic acid results in increased phosphorylation of protein:
- Stk4 (PMID 26763397)

Arsenic acid results in increased secretion of protein:
- Tnf (PMID 9548797)

Interactions in context:
- AS3MT protein affects the abundance of arsenic acid (PMID 19691357)
- AS3MT protein affects the methylation of arsenic acid (PMID 19691357)
- AS3MT protein affects the secretion of arsenic acid (PMID 19691357)
- Dietary Fats promotes the reaction [arsenic acid results in increased expression of COL3A1 mRNA] (PMID 18296743)
- FOLR2 results in decreased susceptibility to arsenic acid (PMID 14745917)
- Dietary Fats promotes the reaction [arsenic acid results in increased expression of IL6 mRNA] (PMID 18296743)
- Sodium Selenite promotes the reaction [arsenic acid affects the localization of NFE2L2 protein] (PMID 19429247)
- Dietary Fats promotes the reaction [arsenic acid results in increased expression of TIMP1 mRNA] (PMID 18296743)
- Sodium Selenite promotes the reaction [arsenic acid results in increased activity of TXNRD1 protein] (PMID 19429247)

Effects on cell and tissue processes:
- arsenic acid results in decreased cell population proliferation, in Skin, Fibroblasts, Cell Line (PMID 26763397)
- [[sodium arsenate results in increased abundance of Arsenic] which affects cellular response to arsenic-containing substance] which affects the abundance of arsenic acid, in Serum (PMID 37759824)
- arsenic acid results in increased cellular response to DNA damage stimulus, in Skin, Fibroblasts, Cell Line (PMID 26763397)
- arsenic acid results in increased cellular senescence, in Skin, Fibroblasts, Cell Line (PMID 26763397)
- arsenic acid results in increased positive regulation of DNA-binding transcription factor activity, in Epidermis, Epithelial Cells, Cell Line (PMID 11299744)
- arsenic acid results in increased reactive oxygen species biosynthetic process, in Skin, Fibroblasts, Cell Line (PMID 26763397)
